ECM1 (Homo sapiens): relations recorded in Comparative Toxicogenomics Database
Gene-to-gene relations here were derived automatically, often by joining two papers through a shared chemical. They need not mean that one gene acts on the other.

ECM1 has its expression controlled by PPARA [PMID 19710929]; TGFB1 [PMID 30165855].
ECM1 is affected by (-)-epigallocatechin 3-gallate [PMID 22079256]; 17beta-estradiol [PMID 20226447, 30165855]; 2-palmitoylglycerol [PMID 37199045]; 3-Nitrobenzanthrone [PMID 34036453]; Arsenic Trioxide [PMID 20458559]; Lactic Acid [PMID 30851411]; aflatoxin B1 [PMID 27153756]; aristolochic acid A [PMID 33212167]; benzo[a]pyrene [PMID 27901495]; benzoates [PMID 29472718]; bis(2-ethylhexyl) phthalate [PMID 31163220]; butanal [PMID 26079696]; calcitriol [PMID 26485663]; cisplatin [PMID 20705681]; deoxynivalenol [PMID 31863870]; doxorubicin [PMID 29803840, 30031762]; ivermectin [PMID 32959892]; methylarsonous acid [PMID 24625837]; nickel sulfate [PMID 18651567]; paclitaxel [PMID 20705681]; pirinixic acid [PMID 19710929]; potassium chromate [PMID 22079256]; potassium dichromate [PMID 23718831]; progesterone [PMID 20226447]; propanal [PMID 26079696].
ECM1 is affected by silicon dioxide [PMID 25895662]; sodium arsenite [PMID 34032870]; sunitinib [PMID 31533062]; temozolomide [PMID 31758290]; urethane [PMID 28818685]; zoledronic acid [PMID 24714768].